DUMP biosynthesis in Desulfitobacterium hafniense (strain Y51)

Class: Pyrimidine metabolism

Sub-pathway: dUMP from dCTP (dUTP route)
Step 2 of 2: Deoxyuridine 5'-triphosphate nucleotidohydrolase, gene dut (DSY2505), UniProt Q24UJ8, EC 3.6.1.23
  dUTP + H2O = dUMP + diphosphate + H(+) [RHEA:10248]
  Cofactors: Mg(2+)
  Evidence for the pathway: by sequence model
